Text mining of the figure suggests these Homo sapiens genes: KEAP1, SFN, SIRT1, TFEB, MTOR, VCP
Text mining of the figure suggests these Mus musculus genes: Keap1, xn, gs, Gs, Sfn, Sirt1, Tfeb, Mtor, Vcp

Caption: Regulation of autophagy by phytochemicals. Activation of AMPK signaling pathway promotes autophagy through the activation of multiple signaling molecules and transcription factors, including but not limited to SIRT1 and PGC1-a and the inhibition of mTOR []. mTOR further phosphorylates and inactivates TFEB, an important regulator of autophagy. Inhibitors of mTOR and its upstream pathway, Akt signaling, can promote autophagy []. Similarly, inhibitors of NF-κB have the potential to enhance the completion of autophagy process []. Nrf2, when bound to Keap1, a major regulator of Nrf2, is quickly degraded but under oxidative stress, it gets released from Keap1 to regulate autophagic process by getting translocated into the nucleus to activate the transcription of target genes []. Phytochemicals reviewed in this manuscript activate or inhibit multiple pathways to modulate autophagy.
Paper: Antiaging Mechanism of Natural Compounds: Effects on Autophagy and Oxidative Stress. Elizabeth Taylor, et al. Molecules. 2022 Jul;27(14):4396. PMC9322024, F2
Pathway figure: Antiaging Mechanism of Natural Compounds: Effects on Autophagy and Oxidative Stress
